GW 6471
Mus musculus, Comparative Toxicogenomics Database, MeSH C449302

GW 6471 results in decreased expression of mRNA:
- Acox1, Adipoq, Cpt1b, Fabp4 (PMID 21324916)
- Cd36 (PMID 35421560)

Interactions in context:
- GW 6471 inhibits the reaction [GW 7647 results in increased expression of ACOX1 mRNA] (PMID 21324916)
- GW 6471 inhibits the reaction [ADIPOQ protein inhibits the reaction [Iron-Dextran Complex results in increased activity of CASP3 protein]] (PMID 20709802)
- GW 6471 inhibits the reaction [ADIPOQ protein promotes the reaction [[PPARA protein binds to HMOX1 promoter] which results in increased expression of HMOX1 mRNA]] (PMID 20709802)
- GW 6471 inhibits the reaction [ADIPOQ protein results in increased expression of and results in increased activity of HMOX1 protein] (PMID 20709802)
- GW 6471 inhibits the reaction [ADIPOQ protein results in increased expression of BCL2L1 protein] (PMID 20709802)
- GW 6471 inhibits the reaction [[GW 7647 co-treated with PPARA protein] results in increased expression of ADIPOQ mRNA] (PMID 21324916)
- GW 6471 inhibits the reaction [mono-(2-ethylhexyl)phthalate results in increased expression of BAX protein] (PMID 37979351)
- GW 6471 inhibits the reaction [Diethylhexyl Phthalate results in decreased expression of BCL2L1 protein] (PMID 37979351)
- GW 6471 inhibits the reaction [mono-(2-ethylhexyl)phthalate results in increased expression of BCL2L11 protein] (PMID 37979351)
- GW 6471 inhibits the reaction [mono-benzyl phthalate results in increased expression of CD36 mRNA] (PMID 35421560)
- GW 6471 inhibits the reaction [monobutyl phthalate results in increased expression of CD36 mRNA] (PMID 35421560)
- GW 6471 promotes the reaction [monoisononylphthalate results in increased expression of CD36 mRNA] (PMID 35421560)
- [monoethyl phthalate co-treated with GW 6471] results in decreased expression of CD36 mRNA (PMID 35421560)
- [mono-isobutyl phthalate co-treated with GW 6471] results in decreased expression of CD36 mRNA (PMID 35421560)
- GW 6471 inhibits the reaction [Diethylhexyl Phthalate results in increased expression of CPT1A protein] (PMID 37979351)
- GW 6471 inhibits the reaction [GW 7647 results in increased expression of CPT1B mRNA] (PMID 21324916)
- GW 6471 inhibits the reaction [PPARA protein promotes the reaction [GW 7647 results in increased expression of FABP4 mRNA]] (PMID 21324916)
- GW 6471 binds to and results in decreased activity of PPARA protein (PMID 20709802)
- GW 6471 inhibits the reaction [Diethylhexyl Phthalate results in increased expression of PPARA protein] (PMID 37979351)
- GW 6471 inhibits the reaction [[GW 7647 co-treated with PPARA protein] results in increased expression of PPARA mRNA] (PMID 21324916, 21324916)

Effects on cell and tissue processes:
- GW 6471 affects the reaction [PNU-282987 results in decreased behavioral response to formalin induced pain], in Foot (PMID 28606623)
- GW 6471 inhibits the reaction [N-(1-azabicyclo(2.2.2)oct-3-yl)furo(2,3-c)pyridine-5-carboxamide results in decreased behavioral response to formalin induced pain], in Foot (PMID 28606623)
- GW 6471 inhibits the reaction [PNU-282987 results in decreased behavioral response to formalin induced pain], in Foot (PMID 28606623)
- GW 6471 promotes the reaction [triptolide affects carnitine metabolic process], in Liver, Serum (PMID 31241159)
- GW 6471 inhibits the reaction [mono-(2-ethylhexyl)phthalate results in increased positive regulation of apoptotic process], in Testis, Leydig Cells, Sertoli Cells, Cell Line (PMID 37979351)
- GW 6471 inhibits the reaction [mono-(2-ethylhexyl)phthalate results in increased positive regulation of mitochondrial membrane potential], in Testis, Leydig Cells, Sertoli Cells, Cell Line, Mitochondrial Membranes (PMID 37979351)
- GW 6471 inhibits the reaction [mono-(2-ethylhexyl)phthalate results in increased positive regulation of reactive oxygen species biosynthetic process], in Testis, Leydig Cells, Sertoli Cells, Cell Line, Mitochondria (PMID 37979351)
